Advances in Fungal Phenaloenones—Natural Metabolites with Great Promise: Biosynthesis, Bioactivities, and an In Silico Evaluation of Their Potential as Human Glucose Transporter 1 Inhibitors
Advances in Fungal Phenaloenones—Natural Metabolites with Great Promise: Biosynthesis, Bioactivities, and an In Silico Evaluation of Their Potential as Human Glucose Transporter 1 Inhibitors. Sabrin R. M. Ibrahim, et al. Molecules. 2022 Oct;27(20):6797. PMC9608606, S4

Biosynthetic pathway of compounds 21, 28, 31, and 76–81 [,,].

Automatic matches of the figure's words to Homo sapiens gene names (unchecked): ENO1, COL1A1, COL1A2, IL1A, IL1B, MPEG1, RPL10A, RNU11
